DRD3 (dopamine receptor D3)
Signalling relations curated in SPIKE. Organism: Homo sapiens.

Member of: Rhodopsin-alpha (family)
Upstream: MIRLET7D inhibits (-) DRD3. quantitative RT-PCR [Chandrasekar 2009, PMID 19703567]
Interacts with: EPB41L2 (IP) [PMID 16713569]